# SMURF2 (SMAD specific E3 ubiquitin protein ligase 2)

Organism: Homo sapiens
Source: UbiBrowser, known E3 ligase substrates

E3 family: HECT

Substrates (35):
- AXIN1 (axin 1): Here, we show that Smurf2 is an E3 ubiquitin ligase for Axin; PMID 20858899
- BTRC (beta-transducin repeat containing E3 ubiquitin protein ligase): PMID 24709419
- CTNNB1 (catenin beta 1): PMID 22199232
- EGFR (epidermal growth factor receptor): PMID 21750651
- EZH2 (enhancer of zeste 2 polycomb repressive complex 2 subunit): Genotoxin treatments augmented EZH2 acetylation, leading to reduced association between EZH2 and its E3 ubiquitin ligase SMURF2; PMID 31948940
- GSK3B (glycogen synthase kinase 3 beta): PMID 22199232
- H2AX (H2A.X variant histone): Suppression of PRMT5 occurs in methylthioadenosine phosphorylase (MTAP)-deficient glioblastoma cells and attenuates the expression of RNF168, leading to destabilization of H2AX by E3 ubiquitin ligase SMURF2; PMID 31533041
- ID1 (inhibitor of DNA binding 1): PMID 21933340
- ID3 (inhibitor of DNA binding 3): PMID 21933340
- KLF5 (KLF transcription factor 5): PMID 21953463
- MAD2L1 (mitotic arrest deficient 2 like 1): PMID 18852296
- MLXIPL (MLX interacting protein like): We observed that SMURF2 interacts with ChREBP and promotes ChREBP ubiquitination and degradation via the proteasome pathway; PMID 31409643
- PARP1 (poly(ADP-ribose) polymerase 1): We further study and prove that Smurf2 can promote PARP1 ubiquitination and degradation.; PMID 32167680
- RAP1B (RAP1B, member of RAS oncogene family): Smurf2 ubiquitinates inactive Rap1B and initiates its degradation through the ubiquitin/proteasome pathway (UPS); PMID 17318188
- RHOA (ras homolog family member A): PMID 21402695
- RNF11 (ring finger protein 11): Our results also demonstrate that AMSH is ubiquitinated by Smurf2 E3 ligase in the presence of RNF11 and that a consequent reduction in its steady-state level requires both RNF11 and Smurf2; PMID 14755250
- RNF20 (ring finger protein 20): PMID 22231558
- RUNX2 (RUNX family transcription factor 2): PMID 22199232
- SATB1 (SATB homeobox 1): Reversible regulation of SATB1 ubiquitination by USP47 and SMURF2 mediates colon cancer cell proliferation and tumor progression.; PMID 30742943
- SIRT1 (sirtuin 1): Here, we reported that the E3 ubiquitin ligase SMURF2 interacts with SIRT1 and mediates its ubiquitination and degradation; PMID 32361710
- SKIL (SKI like proto-oncogene): However, in contrast with Smurf2, NEDD4-2 failed to induce ubiquitination of SnoN (Ski-related novel protein N), although NEDD4-2 bound to SnoN via Smad2 more strongly than Smurf2; PMID 15496141
- SMAD1 (SMAD family member 1): Smurf2 selectively interacts with receptor-regulated Smads and preferentially targets Smad1 for ubiquitination and proteasome-mediated degradation; PMID 11158580
- SMAD2 (SMAD family member 2): These data suggest that the decrease in Smad2 resulted from enhanced ubiquitin-dependent degradation of Smad2 mediated by Smurf2, and is involved in the regulation of Smad2-mediated TGF-beta signaling in nephritic glomeruli; PMID 14507671
- SMAD3 (SMAD family member 3): PMID 15108358
- SMAD4 (SMAD family member 4): We describe an equivalent mechanism of degradation of Smad4 by the above E3 ligases, via formation of ternary complexes between Smad4 and Smurfs, mediated by R-Smads (Smad2) or I-Smads (Smad6/7), acting as adaptors; PMID 15817471
- SMAD5 (SMAD family member 5): PMID 20484049
- SMAD7 (SMAD family member 7): Smad ubiquitination regulatory factor 2 (Smurf2), a ubiquitin ligase for Smads, plays critical roles in the regulation of transforming growth factor-beta (TGF-beta)-Smad signaling via ubiquitin-dependent degradation of Smad2 and Smad7; PMID 15862290
- SMURF1 (SMAD specific E3 ubiquitin protein ligase 1): Smurf1 regulates cell migration through ubiquitination of RhoA, talin head domain and hPEM2, while Smurf2 ubiquitinates Smurf1, TGFbeta type I receptor and RaplB to modulate cell migration and adhesion; PMID 20009572
- STAMBP (STAM binding protein): Our results also demonstrate that AMSH is ubiquitinated by Smurf2 E3 ligase in the presence of RNF11 and that a consequent reduction in its steady-state level requires both RNF11 and Smurf2; PMID 14755250
- STAMBPL1 (STAM binding protein like 1): PMID 22199232
- TGFBR1 (transforming growth factor beta receptor 1): In this study, we focused on Arkadia, Smurf2, Smad7, and TGF-beta type I receptor (TbetaRI), principal molecules in the regulation of TGF-beta signaling, to understand the regulatory mechanism of ubiquitin-proteasomal degradation of TGF-beta signaling in the pathogenesis of renal fibrosis; PMID 17347560
- TGFBR2 (transforming growth factor beta receptor 2): PMID 22848678
- TNFRSF1B (TNF receptor superfamily member 1B): Smurf2 is a TRAF2 binding protein that triggers TNF-R2 ubiquitination and TNF-R2-induced JNK activation; PMID 18671942
- TOP2A (DNA topoisomerase II alpha): PMID 28611047
- TRAF4 (TNF receptor associated factor 4): PMID 23973329
